MNXR203771: reaction in the MetaNetX namespace

Reaction: diphosphate + 4'-(2'-deoxyadenylyl)kanamycin A = dATP + kanamycin A
Mass and charge balanced.
Compounds:
- diphosphate (MNXM11; chebi:33019), HO7P2, charge -3, SMILES [H]OP(=O)([O-])OP(=O)([O-])[O-]
- 4'-(2'-deoxyadenylyl)kanamycin A (MNXM1412693; chebi:233246), C28H51N9O16P, charge 3, SMILES NC1=NC=NC2=C1N=CN2[C@H]1C[C@H](O)[C@@H](COP(=O)([O-])O[C@H]2[C@H](O)[C@@H](O)[C@@H](O[C@H]3[C@H](O)[C@@H](O[C@H]4O[C@H](CO)[C@@H](O)[C@H]([NH3+])[C@H]4O)[C@H]([NH3+])C[C@@H]3[NH3+])O[C@@H]2C[NH3+])O1
- dATP (MNXM286; chebi:61404), C10H12N5O12P3, charge -4, SMILES NC1=NC=NC2=C1N=CN2[C@H]1C[C@H](O)[C@@H](COP(=O)([O-])OP(=O)([O-])OP(=O)([O-])[O-])O1
- kanamycin A (MNXM5195; chebi:58214), C18H40N4O11, charge 4, SMILES [NH3+]C[C@H]1O[C@H](O[C@H]2[C@H](O)[C@@H](O[C@H]3O[C@H](CO)[C@@H](O)[C@H]([NH3+])[C@H]3O)[C@H]([NH3+])C[C@@H]2[NH3+])[C@H](O)[C@@H](O)[C@@H]1O

The same reaction in each source database:
- Rhea 83711: kanamycin A + dATP = 4'-(2'-deoxyadenylyl)kanamycin A + diphosphate
